Paliperidone Palmitate
Rattus norvegicus, Comparative Toxicogenomics Database, MeSH D000068882

Paliperidone Palmitate results in increased expression of mRNA:
- Bdnf (PMID 21220416)
- Fads2 (PMID 21458237)

Paliperidone Palmitate binds to protein:
- Drd2, Htr2a (PMID 22437487)

Interactions in context:
- ABCB1A protein results in increased export of Paliperidone Palmitate (PMID 16118767)
- Cyclosporine inhibits the reaction [ABCB1A protein results in increased export of Paliperidone Palmitate] (PMID 16118767)
- [Paliperidone Palmitate results in increased expression of FADS2 mRNA] which results in increased abundance of Fatty Acids, Unsaturated (PMID 21458237)

Effects on cell and tissue processes:
- [Clozapine results in decreased xenobiotic metabolic process] which results in decreased chemical synthesis of Paliperidone Palmitate, in Microsomes, Liver (PMID 33957192)
